Organism: Homo sapiens

Regulation collected from pathway and interaction resources:
AGTR1 (Type-1 angiotensin II receptor) acts on [this gene product] [Cellinker; PMID 28298427]
RNF183 (E3 ubiquitin-protein ligase RNF183) inhibits [this gene product] [SIGNOR; PMID 31732153]
WFS1 (Wolframin) activates [this gene product] [SIGNOR; PMID 17947299]
NR3C1 (Glucocorticoid receptor) represses transcription of [this gene product] [DoRothEA-A, GEREDB, HTRI, HTRIdb, SIGNOR, TRRUST, DoRothEA confidence A; PMID 10329476, 11216640, 9694812]
NR3C2 (Mineralocorticoid receptor) represses transcription of [this gene product] [DoRothEA-A, GEREDB, HTRI, HTRIdb, KEGG, SIGNOR, TRRUST, DoRothEA confidence A; PMID 10329476, 11216640, 9694812]
AR (Androgen receptor) regulates transcription of [this gene product] [HTRIdb; PMID 20610535]
PGR (Progesterone receptor) induces transcription of [this gene product] [TRRUST, DoRothEA confidence D; PMID 22330642]
hsa-miR-192-5p targets the mRNA of [this gene product] [miRTarBase; PMID 23221637]
Binding partners, no direction known: ATP1A1 [HINT, IntAct; PMID 21228272, 25012180, 33961781, 35271311, 35803952, 30021884]; EGFR [HPRD, InnateDB, SPIKE; PMID 16799092, 17145710]; FXYD1 [HPRD, SPIKE; PMID 14597563, 16189514]; FXYD7 [HPRD, SPIKE; PMID 12093728, 16189514]; LRIF1 [HPRD, SPIKE; PMID 16169070]; SLC4A1 [IntAct, Lit-BM-17; PMID 25012180]

Intercellular roles and location: adhesion, cell adhesion, cell surface, extracellular, intracellular, plasma membrane, plasma membrane transmembrane, transmembrane, transmembrane predicted, transporter

Target: ATP1B1
Identifier: P05026
Protein name: Sodium/potassium-transporting ATPase subunit beta-1